Regulated entity: PTK7
Type: protein
Organism: Homo sapiens
Identifier: Q13308
Protein name: Inactive tyrosine-protein kinase 7

Curated causal relations that act on it:
- RACK1 (Small ribosomal subunit protein RACK1) up-regulates PTK7 by binding.
  Evidence (PMID 21350015; Homo sapiens): Here, we identify rack1 as a novel interaction partner of ptk7. Mechanistically, rack1 is necessary for the ptk7-mediated membrane localization of dishevelled (dsh). Rack1 facilitates the ptk7-dsh interaction by recruiting pkcdelta1, a known effector of dsh membrane translocation.
- SRC (Proto-oncogene tyrosine-protein kinase Src) up-regulates the activity of PTK7 by phosphorylation.
  Evidence (PMID 24703874; Homo sapiens): Because Ptk7 lacks intrinsic kinase activitiy, we suggest a positive feedback model in which pre-existing active Src phosphorylates PTK7 enabling it to interact with the SH2 domain of additional Src molecules to result in further activation.